N-acetylneuraminate degradation in Escherichia coli (strain K12 / MC4100 / BW2952)

Class: Amino-sugar metabolism

Sub-pathway: D-fructose 6-phosphate from N-acetylneuraminate
Step 1 of 5: N-acetylneuraminate lyase, gene nanA (BWG_2926), UniProt C4ZSW3, EC 4.1.3.3
  aceneuramate = aldehydo-N-acetyl-D-mannosamine + pyruvate [RHEA:23296]
  Location: Cytoplasm
  Evidence for the pathway: by sequence model
Step 2 of 5: N-acetylmannosamine kinase, gene nanK (BWG_2923), UniProt C4ZSW0, EC 2.7.1.60
  an N-acyl-D-mannosamine + ATP = an N-acyl-D-mannosamine 6-phosphate + ADP + H(+) [RHEA:23832]
  Function: Catalyzes the phosphorylation of N-acetylmannosamine (ManNAc) to ManNAc-6-P.
  Evidence for the pathway: by sequence model
Step 3 of 5: N-acetylmannosamine-6-phosphate 2-epimerase, gene nanE (BWG_2924), UniProt C4ZSW1, EC 5.1.3.9
  an N-acyl-D-mannosamine 6-phosphate => an N-acyl-D-glucosamine 6-phosphate [RHEA:23932]
  aldehydo-N-acetyl-D-mannosamine 6-phosphate => N-acetyl-D-glucosamine 6-phosphate [RHEA:25257]
  Evidence for the pathway: by sequence model
Step 5 of 5: Glucosamine-6-phosphate deaminase, gene nagB (BWG_0538), UniProt C4ZWF4, EC 3.5.99.6
  alpha-D-glucosamine 6-phosphate + H2O = beta-D-fructose 6-phosphate + NH4(+) [RHEA:12172]
  Regulation: Allosterically activated by N-acetylglucosamine 6-phosphate (GlcNAc6P).
  Evidence for the pathway: by sequence model
